A KEGG ortholog group

## Diseases
- Seckel syndrome (H00992)

## Functional classification
- KEGG Orthology (KO) > Brite Hierarchies > Protein families: genetic information processing > Chromosome and associated proteins
- Chromosome and associated proteins > Eukaryotic type > Centrosome formation proteins > Other centrosome associated proteins

Name of this ortholog: centrosomal protein CEP63
KEGG ortholog K16763
Symbol: CEP63

## Genes in model organisms
- Homo sapiens (human): CEP63
- Mus musculus (house mouse): Cep63
- Rattus norvegicus (rat): Cep63
- Danio rerio (zebrafish): cep63

## References
- Andersen JS et al. Proteomic characterization of the human centrosome by protein correlation profiling. Nature 426:570-4 (2003) doi:10.1038/nature02166
- Smith E et al. An ATM- and ATR-dependent checkpoint inactivates spindle assembly by targeting CEP63. Nat Cell Biol 11:278-85 (2009) doi:10.1038/ncb1835
